MNXR188013: reaction in the MetaNetX namespace

Reaction: 4-(4-hydroxyphenyl)-2-oxobutanoate (MNXM147813) + alpha-Amino acid (MNXM735847) = L-Homotyrosine (MNXM59438) + 2-Oxo acid (MNXM730326)
Not balanced or not checked.
Compounds:
- 4-(4-hydroxyphenyl)-2-oxobutanoate (MNXM147813; metacycM:CPD-17728), C10H9O4, charge -1, SMILES O=C([O-])C(=O)CCC1=CC=C(O)C=C1
- alpha-Amino acid (MNXM735847; seedM:cpd03077), C2H4NO2*, charge 0, SMILES [*]C([NH3+])C(=O)[O-]
- L-Homotyrosine (MNXM59438; chebi:81871), C10H13NO3, charge 0, SMILES N[C@@H](CCC1=CC=C(O)C=C1)C(=O)O
- 2-Oxo acid (MNXM730326; seedM:cpd11625), C2O3*, charge -1, SMILES [*]C(=O)C(=O)[O-]

The same reaction in each source database:
- ModelSEED rxn48453: alpha-Amino acid + 4-(4-hydroxyphenyl)-2-oxobutanoate = 2-Oxo acid + L-Homotyrosine
